Quercetin
Drosophila melanogaster, Comparative Toxicogenomics Database, MeSH D011794

Interactions in context:
- Quercetin promotes the reaction [Dichlorvos results in increased activity of CASP3 protein] (PMID 17640809)
- Quercetin promotes the reaction [Dichlorvos results in increased activity of CASP9 protein] (PMID 17640809)
- Quercetin promotes the reaction [Dichlorvos results in increased activity of CAT protein] (PMID 17640809)
- Quercetin promotes the reaction [Dichlorvos results in increased activity of GSR protein] (PMID 17640809)
- Quercetin promotes the reaction [Dichlorvos results in increased activity of SOD1 protein] (PMID 17640809)
